acetamide
Mus musculus, Comparative Toxicogenomics Database, MeSH C030686

Interactions in context:
- SLC14A1 protein affects the transport of acetamide (PMID 17506977)
